# dihydrocoumarin lactonohydrolase
KEGG reaction R03692

[Equation]
Dihydrocoumarin + H2O <=> 3-(2-Hydroxyphenyl)propanoate

[Compounds]
H2O (C00001, H2O)
3-(2-Hydroxyphenyl)propanoate (C01198, C9H10O3)
Dihydrocoumarin (C02274, C9H8O2)

[Substrate-product pairs]
3-(2-Hydroxyphenyl)propanoate / Dihydrocoumarin (RC00975)

[Pathways]
Polycyclic aromatic hydrocarbon degradation (map00624)
Biosynthesis of various plant secondary metabolites (map00999)
Microbial metabolism in diverse environments (map01120)

[Enzymes]
dihydrocoumarin hydrolase (EC 3.1.1.35)

[Cross-references]
RHEA: 10363
